Increased, glutamate leads to decreased, Bcl-2 expression
Key event relationship 2868, AOP-Wiki
Upstream event: Increased, glutamate
Downstream event: decreased, Bcl-2 expression

Part of:
- Co-activation of IP3R and RyR leads to reduced IQ and increased socio-economic burden through non-cholinergic mechanisms (AOP 490)